Nlrx1: innate immunity interactions
Curated in InnateDB. Organism: Mus musculus.

Chuk interacts with Nlrx1 (physical association). anti bait coimmunoprecipitation, macrophage, peritoneal macrophage, PMID 21703539; affinity chromatography technology, PMID 21703539
Complex of 3 interactors (physical association). anti bait coimmunoprecipitation, macrophage, ascites, PMID 21703539
Complex of 4 interactors (physical association). anti bait coimmunoprecipitation, macrophage, ascites, PMID 21703539
Eya4 interacts with Nlrx1 (physical association). anti tag coimmunoprecipitation, kidney cell line, PMID 19561593
Nlrx1 interacts with Traf3 (physical association). anti bait coimmunoprecipitation, macrophage, bone marrow, PMID 21703540
Nlrx1 interacts with Traf6 (physical association). anti bait coimmunoprecipitation, macrophage, bone marrow, PMID 21703540; anti tag coimmunoprecipitation, macrophage, ascites, PMID 21703539; affinity chromatography technology, PMID 21703539